Enzyme: DDR2 (discoidin domain receptor tyrosine kinase 2)
Organism: Homo sapiens
Source: iPTMnet

Substrates (phosphorylation sites) (1):
- DDR2 (discoidin domain receptor tyrosine kinase 2): Y736 (neXtProt); Y740 (neXtProt); Y741 (neXtProt); Y736 (UniProt); Y740 (UniProt); Y741 (UniProt); PMID 16186108
